A KEGG ortholog group

## Functional classification
* KEGG Orthology (KO) > Brite Hierarchies > Protein families: genetic information processing > Transfer RNA biogenesis
* Enzymes > 2. Transferases > 2.1  Transferring one-carbon groups > 2.1.1  Methyltransferases > 2.1.1.217  this ortholog
* Transfer RNA biogenesis > Prokaryotic type > tRNA modification factors > Methyltransferases

This ortholog is tRNA (adenine22-N1)-methyltransferase.
KEGG ortholog K06967
Symbol: trmK
EC: 2.1.1.217

## Genes in model organisms
* Bacillus subtilis subsp. subtilis 168: trmK

## Cross-references
* COG: COG2384
* GO: 0016429

## References
* Roovers M et al. The YqfN protein of Bacillus subtilis is the tRNA: m1A22 methyltransferase (TrmK). Nucleic Acids Res 36:3252-62 (2008) doi:10.1093/nar/gkn169
